Organism: Homo sapiens
Source: CORUM
Purification: coimmunoprecipitation
Reference: PMID 15448697

Subunits (4):
- CDT1 (chromatin licensing and DNA replication factor 1): DNA replication factor Cdt1
- CUL4A (cullin 4A): Cullin-4A
- DDB1 (damage specific DNA binding protein 1): DNA damage-binding protein 1
- RBX1 (ring-box 1): E3 ubiquitin-protein ligase RBX1

Complex: Ubiquitin E3 ligase (CDT1, DDB1, CUL4A, RBX1)
Ubiquitin E3 ligases covalently attach ubiquitin to a lysine residue on a target protein. Polyubiquitination marks proteins for degradation by the proteasome. The CDT1-DDB1-CUL4A complex was observed in an investigation of targeted ubiquitination of CDT1 by the DDB1-CUL4A-ROC1 ligase in response to DNA damage.
Functions: ubiquitin-dependent protein catabolic process; DNA damage response; protein ubiquitination; proteasome-mediated ubiquitin-dependent protein catabolic process
